Automatic matches of the figure's words to Homo sapiens gene names (unchecked): PTEN, BCL2, BAX, FOXO1, XIAP, C9, C3, PAF1

Caption: Schematic representation of curcumin mediated inhibition of cell growth via inhibition of AKT signaling and activation of mitochondrial apoptotic pathway.
Paper: Curcumin Induces Apoptotic Cell Death via Inhibition of PI3-Kinase/AKT Pathway in B-Precursor Acute Lymphoblastic Leukemia. Shilpa Kuttikrishnan, et al. Front Oncol. 2019;9:484. PMC6593070, F7
Pathway figure: Curcumin mediated inhibition of cell growth via inhibition of AKT signaling and activation of mitochondrial apoptotic pathway
